Organism: Escherichia coli O9:H4 (strain HS)

Member: Lipopolysaccharide core heptose(II)-phosphate phosphatase, gene ais (EcHS_A2397), UniProt A8A2B9, EC 3.1.3.-
  Location: Periplasm
  Function: Catalyzes the dephosphorylation of heptose(II) of the outer membrane lipopolysaccharide core.
  Evidence for the pathway: by sequence model

Pathway: lipopolysaccharide metabolism (bacterial outer membrane biogenesis) in Escherichia coli O9:H4 (strain HS).
